Caption: DHN-5 interferes with JA signaling pathway. Overexpression of DHN-5 causes decreased sensitivity to jasmonate (JA), and affects a subset of JA-responsive genes, downregulation of wound-induced genes and upregulation of pathogen-responsive genes in Arabidopsis thaliana. JAZ (jasmonate ZIM-domain) proteins are negative regulators of JA-signaling. JAI3 encodes a member of JAZ protein, JAZ3. Myc2 (JAI1) is a bHLH-type transcription factor. ERF1 is a transcription factor, which mediates responses to ethylene and JA, antagonistic to MYC2 function. How DHN-5 affects JA signaling is unknown. For details, see references –.
Paper: Plant dehydrins and stress tolerance. Moez Hanin, et al. Plant Signal Behav. 2011 Oct;6(10):1503-1509. PMC3256378, F1
Pathway figure: DHN-5 interferes with JA signaling pathway
